erucyl amide
Homo sapiens, Comparative Toxicogenomics Database, MeSH C049508

Interactions in context:
- erucyl amide binds to and results in decreased activity of PGR protein (PMID 27633901)
